Target: RLN2
Organism: Homo sapiens
Identifier: P04090
Protein name: Prorelaxin H2

Regulation collected from pathway and interaction resources:
1. NR3C1 (Glucocorticoid receptor) induces transcription of RLN2 [DoRothEA-A, ExTRI, HTRI, HTRIdb, NTNU.Curated, TRRUST, DoRothEA confidence A; PMID 15149733, 19289144]
2. PGR (Progesterone receptor) induces transcription of RLN2 [DoRothEA-A, HTRI, HTRIdb, TRRUST, DoRothEA confidence A; PMID 15149733]

Intercellular roles and location: extracellular, intracellular, ligand, secreted